Lipopolysaccharide core heptose(I) kinase rfaP (rfaP, PA5009)

Organism: Pseudomonas aeruginosa PAO1
General function: Involved in transferase activity, transferring phosphorus-containing groups
Specific function: Catalyzes the phosphorylation of heptose(I) of the outer membrane lipopolysaccharide core

Pathways:
Lipopolysaccharide biosynthesis (PW000831)

Metabolites:
Adenosine triphosphate; ADP; glucosyl-(heptosyl)2-Kdo2-lipid A; glucosyl-(heptosyl)2-Kdo2-lipid A-phosphate; Glucosyl-heptosyl2-KDO2-lipid A; Glucosyl-heptosyl2-KDO2-lipid A-phosphate; Hydrogen ion; Phospho-heptosyl-heptosyl-kdo2-lipidA

Gene Ontology:
Component: cell part; membrane
Function: adenyl nucleotide binding; adenyl ribonucleotide binding; ATP binding; binding; catalytic activity; nucleoside binding; phosphotransferase activity, alcohol group as acceptor; purine nucleoside binding; transferase activity; transferase activity, transferring phosphorus-containing groups
Process: lipid biosynthetic process; lipid metabolic process; lipopolysaccharide biosynthetic process; metabolic process; primary metabolic process